Pathway figure: Dynamics of the Antimicrobial Resistance Mobilome of Salmonella enterica and Related Enteric Bacteria
Paper: The Dynamics of the Antimicrobial Resistance Mobilome of Salmonella enterica and Related Enteric Bacteria. Suad Algarni, et al. Front Microbiol. 2022;13:859854. PMC9008345, F4

Caption: The SOS response is an inducible DNA repair pathway controlled by two key regulators, the LexA repressor of gene expression and the RecA inducer. Under normal conditions, LexA is bound to the promoter of SOS-associated genes preventing binding of RNA polymerase (RNA Pol) and expression of the regulated genes (). Following DNA damage, such as following certain antimicrobial exposures, the DNA polymerase III (DNA Pol III) enzyme senses the damage and the increase in single-stranded DNA (ssDNA) causes RecA to become activated and bind to the ssDNA. The ssDNA/RecA complex leads to proteolysis of the LexA repressor allowing RNA polymerase to bind facilitating expression of genes under LexA control. LexA has been shown to impact the expression of integrases and transposases, as such the activation of the SOS response has been shown to promote horizontal dissemination of resistance genes. Additionally, conjugation can also trigger the SOS response as ssDNA is generated and transferred during the conjugation process which can upregulate integrase and transposase expression and triggering recombination of plasmids in the recipient cells.
